# Levotofisopam (USAN/INN)
KEGG drug D04721

[Properties]
- Formula: C22H26N2O4
- Exact mass: 382.1893
- Mol weight: 382.45

[Efficacy]
- Antianxiety

[Pathways of the targets]
- Neuroactive ligand-receptor interaction (hsa04080)
- GABAergic synapse (hsa04727)

[Class]
- Neuropsychiatric agent
- DG01567  GABA-A receptor agonist
- DG01914  Anxiolytics, benzodiazepine derivatives

[Classification]
- Drug groups > Neuropsychiatric agent > DG01567  GABA-A receptor agonist
- Drug groups > Neuropsychiatric agent > DG01914  Anxiolytics, benzodiazepine derivatives
- Target-based classification of drugs > Ion channels > Ligand-gated ion channels > GABA (ionotropic) > GABR

[Comment]
- Benzodiazepine derivative
- See Tofisopam
- Autonomic instability

[Cross-references]
- CAS: 82059-51-6
- PubChem: 47206546
- LigandBox: D04721
